EC 3.1.2.29: fluoroacetyl-CoA thioesterase (BRENDA)
BRENDA pathways: acetate fermentation; acetyl CoA biosynthesis
KEGG pathways: Pyruvate metabolism

Protein in Streptomyces cattleya: studied in [Weeks 2010]; flK (Q1EMV2) [Dias 2010, Weeks 2014, Weeks 2012, Weeks 2018]
Natural substrates and products in Streptomyces cattleya: fluoroacetyl-CoA + H2O -> fluoroacetate + CoA [Weeks 2018]
Substrates and products in Streptomyces cattleya: acetyl-CoA + H2O -> acetate + CoA (poor substrate) [Weeks 2010]; fluoroacetyl-CoA + H2O -> fluoroacetate + CoA [Weeks 2010, Dias 2010]; Thr 42, Glu 50, and His 76 are key catalytic residues. FlK minimizes interaction with the thioester carbonyl, leading to selection against acetyl-CoA binding. Fluorinated substrates bind in a hydrophobic binding pocket created by a lid structure, containing Val 23, Leu 26, Phe 33, and Phe 36, that is not found in other structurally characterized members of this superfamily. Water plays a critical role in fluorine specificity. The Phe 36 gate residue functions to exclude water from the active site [Weeks 2010]; fluoroacetyl-CoA + H2O -> fluoroacetate + CoA (does not accept acetyl-CoA as a substrate) [Dias 2010]; chemical, kinetic, and structural mechanism for the selectivity for fluoroacetyl-CoA. Following substrate binding, fluoroacetyl-CoA reacts with Glu50 to acylate this side chain. After enzyme acylation, a proton is abstracted by His 76 to generate an enolate that can break down through a proposed ketene intermediate. The pro-R proton of fluoroacetyl-CoA is specifically abstracted. The selectivity for the fluoroacetyl-CoA substrate appears to rely not only on the enhanced polarization provided by the electronegative fluorine substitution but also on molecular recognition of fluorine in both formation and breakdown of the acyl-enzyme intermediate to control active site reactivity [Weeks 2014]; the high selectivity of fluoroacetyl-CoA thioesterase is achieved through catalysis rather than molecular recognition. Deprotonation at the Calpha position to form a putative ketene intermediate only occurs on the fluorinated substrate, thereby accelerating the rate of hydrolysis 10000fold compared with the nonfluorinated congene. An enzyme-anhydride intermediate is formed for the nonfluorinated substrate [Weeks 2012]; acetyl-CoA + H2O -> acetate + CoA [Weeks 2018]; fluoroacetyl-CoA + H2O -> fluoroacetate + CoA (the enzyme is strongly selective for fluoroacetyl-CoA compared with acetyl-CoA) [Weeks 2018]
Inhibitors (-) in Streptomyces cattleya: fluoroacetyl-CoA (substrate inhibition of mutants T42S and E50A above 0.012 and 0.019 mM, respectively; T42S mutant protein: substrate inhibition observed above 0.012 mM, E50A mutant protein: substrate inhibition observed above 0.019 mM) [Dias 2010]; acetyl-aza(dethia)-CoA [Weeks 2018]; acetyl-carba(dethia)-CoA [Weeks 2018]; acetyl-oxa(dethia)-CoA [Weeks 2018]; fluoroacetyl-aza(dethia)-CoA [Weeks 2018]; fluoroacetyl-carba(dethia)-CoA [Weeks 2018]; fluoroacetyl-oxa(dethia)-CoA [Weeks 2018]
Ki in Streptomyces cattleya: 0.13 mM for fluoroacetyl-oxa(dethia)-CoA (wild type enzyme, with acetyl-CoA as substrate, at pH 7.6, temperature not specified in the publication) [Weeks 2018]; 0.26 mM for fluoroacetyl-oxa(dethia)-CoA (mutant enzyme F36A, with fluoroacetyl-CoA as substrate, at pH 7.6, temperature not specified in the publication) [Weeks 2018]; 0.3 mM for acetyl-oxa(dethia)-CoA (mutant enzyme F36A, with acetyl-CoA as substrate, at pH 7.6, temperature not specified in the publication) [Weeks 2018]; 0.32 mM for fluoroacetyl-oxa(dethia)-CoA (wild type enzyme, with fluoroacetyl-CoA as substrate, at pH 7.6, temperature not specified in the publication) [Weeks 2018]; 0.33 mM for fluoroacetyl-oxa(dethia)-CoA (mutant enzyme F36A, with acetyl-CoA as substrate, at pH 7.6, temperature not specified in the publication) [Weeks 2018]; 0.46 mM for fluoroacetyl-carba(dethia)-CoA (wild type enzyme, with acetyl-CoA as substrate, at pH 7.6, temperature not specified in the publication) [Weeks 2018]; 0.51 mM for acetyl-oxa(dethia)-CoA (wild type enzyme, with acetyl-CoA as substrate, at pH 7.6, temperature not specified in the publication) [Weeks 2018]; 0.9 mM for fluoroacetyl-carba(dethia)-CoA (wild type enzyme, with fluoroacetyl-CoA as substrate, at pH 7.6, temperature not specified in the publication) [Weeks 2018]; 1.2 mM for fluoroacetyl-aza(dethia)-CoA (wild type enzyme, with acetyl-CoA as substrate, at pH 7.6, temperature not specified in the publication) [Weeks 2018]; 1.5 mM for acetyl-oxa(dethia)-CoA (mutant enzyme F36A, with fluoroacetyl-CoA as substrate, at pH 7.6, temperature not specified in the publication) [Weeks 2018]; 2.1 mM for fluoroacetyl-carba(dethia)-CoA (mutant enzyme F36A, with fluoroacetyl-CoA as substrate, at pH 7.6, temperature not specified in the publication) [Weeks 2018]; 2.5 mM for acetyl-oxa(dethia)-CoA (wild type enzyme, with fluoroacetyl-CoA as substrate, at pH 7.6, temperature not specified in the publication) [Weeks 2018]; 2.6 mM for acetyl-carba(dethia)-CoA (wild type enzyme, with acetyl-CoA as substrate, at pH 7.6, temperature not specified in the publication) [Weeks 2018]; 2.8 mM for acetyl-aza(dethia)-CoA (mutant enzyme F36A, with fluoroacetyl-CoA as substrate, at pH 7.6, temperature not specified in the publication) [Weeks 2018]; 3.6 mM for acetyl-carba(dethia)-CoA (mutant enzyme F36A, with acetyl-CoA as substrate, at pH 7.6, temperature not specified in the publication) [Weeks 2018]; 4 mM for fluoroacetyl-aza(dethia)-CoA (mutant enzyme F36A, with fluoroacetyl-CoA as substrate, at pH 7.6, temperature not specified in the publication) [Weeks 2018]
Ki in Streptomyces cattleya: 4.3 mM for fluoroacetyl-aza(dethia)-CoA (wild type enzyme, with fluoroacetyl-CoA as substrate, at pH 7.6, temperature not specified in the publication) [Weeks 2018]; 4.5 mM for fluoroacetyl-carba(dethia)-CoA (mutant enzyme F36A, with acetyl-CoA as substrate, at pH 7.6, temperature not specified in the publication) [Weeks 2018]; 4.7 mM for acetyl-aza(dethia)-CoA (mutant enzyme F36A, with acetyl-CoA as substrate, at pH 7.6, temperature not specified in the publication) [Weeks 2018]; 7.5 mM for fluoroacetyl-aza(dethia)-CoA (mutant enzyme F36A, with acetyl-CoA as substrate, at pH 7.6, temperature not specified in the publication) [Weeks 2018]; 8.4 mM for acetyl-aza(dethia)-CoA (wild type enzyme, with acetyl-CoA as substrate, at pH 7.6, temperature not specified in the publication) [Weeks 2018]; 11 mM for acetyl-carba(dethia)-CoA (wild type enzyme, with fluoroacetyl-CoA as substrate, at pH 7.6, temperature not specified in the publication) [Weeks 2018]; 33 mM for acetyl-aza(dethia)-CoA (wild type enzyme, with fluoroacetyl-CoA as substrate, at pH 7.6, temperature not specified in the publication) [Weeks 2018]; 51 mM for acetyl-carba(dethia)-CoA (mutant enzyme F36A, with fluoroacetyl-CoA as substrate, at pH 7.6, temperature not specified in the publication) [Weeks 2018]
KM in Streptomyces cattleya: 0.001 mM for fluoroacetyl-CoA (wild-type, 25°C, pH 7.6) [Weeks 2010]; 0.014 mM for fluoroacetyl-CoA (mutant E50Q, 25°C, pH 7.6) [Weeks 2010]; 0.02 mM for fluoroacetyl-CoA (mutant H76A, 25°C, pH 7.6) [Weeks 2010]; 0.06 mM for fluoroacetyl-CoA (mutant T42S, 25°C, pH 7.6) [Weeks 2010]; 0.061 mM for acetyl-CoA (mutant T42S, 25°C, pH 7.6) [Weeks 2010]; 0.11 mM for fluoroacetyl-CoA (mutant T42A, 25°C, pH 7.6) [Weeks 2010]; 0.12 mM for fluoroacetyl-CoA (mutant L26A, 25°C, pH 7.6) [Weeks 2010]; 0.3 mM for fluoroacetyl-CoA (mutant V23A, 25°C, pH 7.6) [Weeks 2010]; 0.36 mM for fluoroacetyl-CoA (mutant T42C, 25°C, pH 7.6) [Weeks 2010]; 0.39 mM for acetyl-CoA (mutant T42C, 25°C, pH 7.6) [Weeks 2010]; 0.71 mM for fluoroacetyl-CoA (mutant F36A, 25°C, pH 7.6) [Weeks 2010]; 0.9 mM for acetyl-CoA (mutant V23A, 25°C, pH 7.6) [Weeks 2010]; 1.5 mM for fluoroacetyl-CoA (mutant F33A, 25°C, pH 7.6) [Weeks 2010]; 2.1 mM for acetyl-CoA (wild-type, 25°C, pH 7.6) [Weeks 2010]; 3 mM for acetyl-CoA (mutant F36A, 25°C, pH 7.6) [Weeks 2010]; 0.015 mM for fluoroacetyl-CoA (mutant T42S, 25°C, pH not specified in the publication) [Dias 2010]; 0.015 mM for fluoroacetyl-CoA (T42S mutant protein, pH not specified in the publication, 25°C) [Dias 2010]; 0.03 mM for fluoroacetyl-CoA (wild-type, 25°C, pH not specified in the publication) [Dias 2010]; 0.03 mM for fluoroacetyl-CoA (wild type protein, pH not specified in the publication, 25°C) [Dias 2010]; 0.206 mM for fluoroacetyl-CoA (mutant E50A, 25°C, pH not specified in the publication) [Dias 2010]; 0.206 mM for fluoroacetyl-CoA (E50A mutant protein, pH not specified in the publication, 25°C) [Dias 2010]
kcat in Streptomyces cattleya: 0.003 s-1 for fluoroacetyl-CoA (mutant H76A, 25°C, pH 7.6) [Weeks 2010]; 0.01 s-1 for acetyl-CoA (mutant T42C, 25°C, pH 7.6) [Weeks 2010]; 0.01 s-1 for acetyl-CoA (mutant T42S, 25°C, pH 7.6) [Weeks 2010]; 0.01 s-1 for acetyl-CoA (mutant V23A, 25°C, pH 7.6) [Weeks 2010]; 0.06 s-1 for acetyl-CoA (wild-type, 25°C, pH 7.6) [Weeks 2010]; 0.1 s-1 for acetyl-CoA (mutant F36A, 25°C, pH 7.6) [Weeks 2010]; 0.13 s-1 for fluoroacetyl-CoA (mutant E50Q, 25°C, pH 7.6) [Weeks 2010]; 0.45 s-1 for fluoroacetyl-CoA (mutant T42A, 25°C, pH 7.6) [Weeks 2010]; 6.7 s-1 for fluoroacetyl-CoA (mutant L26A, 25°C, pH 7.6) [Weeks 2010]; 19 s-1 for fluoroacetyl-CoA (mutant T42S, 25°C, pH 7.6) [Weeks 2010]; 27 s-1 for fluoroacetyl-CoA (mutant F33A, 25°C, pH 7.6) [Weeks 2010]; 110 s-1 for fluoroacetyl-CoA (mutant T42C, 25°C, pH 7.6) [Weeks 2010]; 150 s-1 for fluoroacetyl-CoA (mutant V23A, 25°C, pH 7.6) [Weeks 2010]; 270 s-1 for fluoroacetyl-CoA (mutant F36A, 25°C, pH 7.6) [Weeks 2010]; 390 s-1 for fluoroacetyl-CoA (wild-type, 25°C, pH 7.6) [Weeks 2010]; 0.044 s-1 for fluoroacetyl-CoA (wild-type, 25°C, pH not specified in the publication) [Dias 2010]; 0.044 s-1 for fluoroacetyl-CoA (wild type protein, pH not specified in the publication, 25°C) [Dias 2010]; 0.111 s-1 for fluoroacetyl-CoA (mutant E50A, 25°C, pH not specified in the publication) [Dias 2010]; 0.111 s-1 for fluoroacetyl-CoA (E50A mutant protein, pH not specified in the publication, 25°C) [Dias 2010]; 0.409 s-1 for fluoroacetyl-CoA (mutant T42S, 25°C, pH not specified in the publication) [Dias 2010]; 0.409 s-1 for fluoroacetyl-CoA (T42S mutant protein, pH not specified in the publication, 25°C) [Dias 2010]
kcat/KM in Streptomyces cattleya: 0.01 mM-1 s-1 for acetyl-CoA (wild-type, 25°C, pH 7.6) [Weeks 2010]; 0.011 mM-1 s-1 for acetyl-CoA (mutant V23A, 25°C, pH 7.6) [Weeks 2010]; 0.012 mM-1 s-1 for acetyl-CoA (mutant T42C, 25°C, pH 7.6) [Weeks 2010]; 0.029 mM-1 s-1 for acetyl-CoA (mutant F36A, 25°C, pH 7.6) [Weeks 2010]; 0.15 mM-1 s-1 for fluoroacetyl-CoA (mutant H76A, 25°C, pH 7.6) [Weeks 2010]; 0.16 mM-1 s-1 for acetyl-CoA (mutant T42S, 25°C, pH 7.6) [Weeks 2010]; 4 mM-1 s-1 for fluoroacetyl-CoA (mutant T42A, 25°C, pH 7.6) [Weeks 2010]; 9 mM-1 s-1 for fluoroacetyl-CoA (mutant E50Q, 25°C, pH 7.6) [Weeks 2010]; 18 mM-1 s-1 for fluoroacetyl-CoA (mutant F33A, 25°C, pH 7.6) [Weeks 2010]; 30 mM-1 s-1 for fluoroacetyl-CoA (mutant T42C, 25°C, pH 7.6) [Weeks 2010]; 57 mM-1 s-1 for fluoroacetyl-CoA (mutant L26A, 25°C, pH 7.6) [Weeks 2010]; 300 mM-1 s-1 for fluoroacetyl-CoA (mutant T42S, 25°C, pH 7.6) [Weeks 2010]; 370 mM-1 s-1 for fluoroacetyl-CoA (mutant F36A, 25°C, pH 7.6) [Weeks 2010]; 500 mM-1 s-1 for fluoroacetyl-CoA (mutant V23A, 25°C, pH 7.6) [Weeks 2010]; 50000 mM-1 s-1 for fluoroacetyl-CoA (wild-type, 25°C, pH 7.6) [Weeks 2010]; 0.54 mM-1 s-1 for fluoroacetyl-CoA (mutant E50A, 25°C, pH not specified in the publication) [Dias 2010]; 0.54 mM-1 s-1 for fluoroacetyl-CoA (E50A mutant protein, pH not specified in the publication, 25°C) [Dias 2010]; 1.47 mM-1 s-1 for fluoroacetyl-CoA (wild-type, 25°C, pH not specified in the publication) [Dias 2010]; 1.47 mM-1 s-1 for fluoroacetyl-CoA (wild type protein, pH not specified in the publication, 25°C) [Dias 2010]; 27.3 mM-1 s-1 for fluoroacetyl-CoA (mutant T42S, 25°C, pH not specified in the publication) [Dias 2010]; 27.3 mM-1 s-1 for fluoroacetyl-CoA (T42S mutant protein, pH not specified in the publication, 25°C) [Dias 2010]
Function in Streptomyces cattleya: physiological function (presence of enzyme protects its host from fluoroacetate toxicity in vivo) [Weeks 2010]
Variants in Streptomyces cattleya: E50Q (about 5000fold decrease in catalytic efficiency) [Weeks 2010]; F33A (about 1000fold decrease in catalytic efficiency) [Weeks 2010]; F36A (about 100fold decrease in catalytic efficiency) [Weeks 2010]; H76A (about 100000fold decrease in catalytic efficiency) [Weeks 2010]; L26A (about 1000fold decrease in catalytic efficiency) [Weeks 2010]; T42A (about 10000fold decrease in catalytic efficiency) [Weeks 2010]; T42C (about 1000fold decrease in catalytic efficiency) [Weeks 2010]; T42S (about 100fold decrease in catalytic efficiency) [Weeks 2010]; V23A (about 100fold decrease in catalytic efficiency) [Weeks 2010]; E50A (disturbed protein folding. 37% of wild-type catalytic efficiency, substrate inhibition above 0.019 mM) [Dias 2010]; E50A (putative member of the catalytic triad) [Dias 2010]; H76D (insoluble protein) [Dias 2010]; H76D (putative member of the catalytic triad, completely insoluble) [Dias 2010]; T42A (disturbed protein folding, complete loss of activity) [Dias 2010]; T42A (putative member of the catalytic triad) [Dias 2010]; T42S (disturbed protein folding. 19fold increase in catalytic efficiency. Substrate inhibition above 0.012 mM) [Dias 2010]; T42S (putative member of the catalytic triad) [Dias 2010]; H76A (the kinetic isotope effec observed with [2H2]fluoroacetyl-CoA is abolished in the H76A mutant, showing that H76 is directly involved in Calpha deprotonation) [Weeks 2012]; F36A (the mutation results in a change in KM by affecting substrate binding) [Weeks 2018]
Subunits in Streptomyces cattleya: homodimer (crystal structure analysis) [Dias 2010]
Crystal structure in Streptomyces cattleya: wild-type in complex with fluoroacetate, mutant F36A both alone and as product complex, to 2.3 A, 2.3 A, and 2.0 A resolution, respectively [Weeks 2010]; FlK forms a dimer, in which each subunit adopts a hot dog fold as observed for type II thioesterases. Unlike other type II thioesterases, FlK employs a catalytic triad composed of Thr42, His76, and a water molecule [Dias 2010]; sitting drop method, polyethylene glycol monomethyl ether 2000 [Dias 2010]
Cloning in Streptomyces cattleya: His-tagged protein expressed in Escherichia coli Rosetta (DE3)pLysS [Dias 2010]
Purification in Streptomyces cattleya: immobilized metal ion affinity chromatography (Co2+), His tag removed, gel filtration [Dias 2010]
Names used in Streptomyces cattleya: FlK [Weeks 2010, Weeks 2014, Weeks 2018]; fluoroacetyl-CoA thioesterase [Dias 2010]; fluoroacetyl CoA thioesterase [Weeks 2018]

Protein in Dichapetalum cymosum: studied in [Meyer 1992]
Substrates and products in Dichapetalum cymosum: fluoroacetyl-CoA + H2O -> fluoroacetate + CoA [Meyer 1992]; no substrate: acetyl-CoA [Meyer 1992]
Specific activity in Dichapetalum cymosum: 0.0295 µmol/min/mg (crude mitochondrial extract, pH not specified in the publication, temperature not specified in the publication) [Meyer 1992]
Localisation in Dichapetalum cymosum: mitochondrion [Meyer 1992]

References:
[Weeks 2010] Weeks, A.M.; Coyle, S.M.; Jinek, M.; Doudna, J.A.; Chang, M.C. Structural and biochemical studies of a fluoroacetyl-CoA-specific thioesterase reveal a molecular basis for fluorine selectivity (2010), Biochemistry, 49, 9269-9279.
[Dias 2010] Dias, M.V.; Huang, F.; Chirgadze, D.Y.; Tosin, M.; Spiteller, D.; Dry, E.F.; Leadlay, P.F.; Spencer, J.B.; Blundell, T.L.; J. Biol. Chem. 285, 22495-22504 (2010) Structural basis for the activity and substrate specificity of fluoroacetyl-CoA thioesterase FlK
[Meyer 1992] Meyer, J.; Marion, J.; Vleggaar, R.; Louw, A.I. Fluoroacetyl-coenzyme A hydrolase-like activity in Dichapetalum cymosum (1992), J. Plant Physiol., 139, 369-372.
[Weeks 2014] Weeks, A.M.; Keddie, N.S.; Wadoux, R.D.; OHagan, D.; Chang, M.C. Molecular recognition of fluorine impacts substrate selectivity in the fluoroacetyl-CoA thioesterase FlK (2014), Biochemistry, 53, 2053-2063.
[Weeks 2012] Weeks, A.M.; Chang, M.C. Catalytic control of enzymatic fluorine specificity (2012), Proc. Natl. Acad. Sci. USA, 109, 19667-19672.
[Weeks 2018] Weeks, A.M.; Wang, N.; Pelton, J.G.; Chang, M.C.Y.; Proc. Natl. Acad. Sci. USA 115, E2193-E2201 (2018) Entropy drives selective fluorine recognition in the fluoroacetyl-CoA thioesterase from Streptomyces cattleya